Caption: The schematic of the redox cycle shows the relationship between antioxidant enzymes and glutathione. All enzymes are shown in green, substrates and products in blue, and inhibitors in red. Glutathione (GSH) is synthesized from amino acids by the action of γ-glutamylcysteine synthetase (γ-GCS), the rate-limiting enzyme, and glutamyl synthase (GS). This reaction requires energy, is ATP-limited and is specifically inhibited at the level of γ-GCS by L-buthionine-(S,R)-sulfoximine (BSO). GSH undergoes the glutathione-peroxidase (GSH-PX) coupled reaction, thereby detoxifying reactive oxygen species (ROS) such as hydrogen peroxide (H2O2). A major source of H2O2 is the biochemical conversion of superoxide anion (O2-•) by the action of superoxide dismutase (SOD). During this reaction, GSH is oxidized to generate GSSG, which is recycled back to GSH by the action of glutathione reductase (GSSG-RD) at the expense of reduced nicotinamide (NADPH/H+), thus forming the redox cycle. The reduction of the glutathione pathway is blocked by the action of 1,3-bis-(2-chloroethyl)-1-nitrosourea (BCNU). The major source of NADPH/H+ comes from the conversion of glucose, a reaction blocked by dehydroepiandrosterone (DHEA).
Paper: Oxygen-sensing mechanisms and the regulation of redox-responsive transcription factors in development and pathophysiology. John J Haddad. Respir Res. 2002;3(1):26-26. PMC150511, F1
Pathway figure: The schematic of the redox cycle shows the relationship between antioxidant enzymes and glutathione
